Interleukin 1 Receptor Antagonist Protein
Homo sapiens, Comparative Toxicogenomics Database, MeSH D053590

Interleukin 1 Receptor Antagonist Protein results in decreased secretion of protein:
- CSF3, CXCL8, IL1A, IL1B, IL6 (PMID 27738319)

Interleukin 1 Receptor Antagonist Protein results in decreased expression of protein:
- CXCL8 (PMID 23937860)
- PECAM1 (PMID 27738319)

Interleukin 1 Receptor Antagonist Protein results in decreased expression of mRNA:
- IL1B, IL6 (PMID 23937860)

Interleukin 1 Receptor Antagonist Protein results in increased secretion of protein:
- IL1B (PMID 23937860)

Interactions in context:
- [Interleukin 1 Receptor Antagonist Protein co-treated with Erlotinib Hydrochloride] results in decreased expression of ADGRE1 protein (PMID 27738319)
- Interleukin 1 Receptor Antagonist Protein results in decreased expression of and results in decreased secretion of CRP protein (PMID 16096327)
- Interleukin 1 Receptor Antagonist Protein inhibits the reaction [Asbestos, Crocidolite results in increased secretion of CSF3 protein] (PMID 23937860)
- Interleukin 1 Receptor Antagonist Protein inhibits the reaction [Asbestos, Crocidolite results in increased expression of CXCL8 mRNA] (PMID 23937860)
- Interleukin 1 Receptor Antagonist Protein promotes the reaction [Erlotinib Hydrochloride results in decreased secretion of CXCL8 protein] (PMID 27738319)
- Interleukin 1 Receptor Antagonist Protein inhibits the reaction [Asbestos, Crocidolite results in increased secretion of HMGB1 protein] (PMID 23937860)
- Interleukin 1 Receptor Antagonist Protein inhibits the reaction [Asbestos, Crocidolite results in increased expression of IL1B mRNA] (PMID 23937860)
- Interleukin 1 Receptor Antagonist Protein inhibits the reaction [Asbestos, Crocidolite results in increased secretion of IL1B protein] (PMID 23937860)
- Interleukin 1 Receptor Antagonist Protein inhibits the reaction [Asbestos, Crocidolite results in increased expression of IL6 mRNA] (PMID 23937860)
- Interleukin 1 Receptor Antagonist Protein inhibits the reaction [Asbestos, Crocidolite results in increased secretion of IL6 protein] (PMID 23937860)
- Interleukin 1 Receptor Antagonist Protein inhibits the reaction [Erlotinib Hydrochloride results in increased secretion of IL6 protein] (PMID 27738319)
- Interleukin 1 Receptor Antagonist Protein inhibits the reaction [Asbestos, Crocidolite results in increased expression of NLRP3 mRNA] (PMID 23937860)

Effects on cell and tissue processes:
- Interleukin 1 Receptor Antagonist Protein affects leukocyte homeostasis, in Leukocytes (PMID 16096327)
- Interleukin 1 Receptor Antagonist Protein results in increased positive regulation of cell population proliferation, in Epithelial Cells, Cell Line, Tumor (PMID 27738319)
